EC 4.1.1.90: peptidyl-glutamate 4-carboxylase

Reaction catalysed:
- 4-carboxy-L-glutamyl-[protein] + 2,3-epoxyphylloquinone + H2O + H(+) = phylloquinol + L-glutamyl-[protein] + CO2 + O2
Other names: gamma-glutamyl carboxylase; vitamin K-dependent carboxylase
Comments:
- The enzyme can use various vitamin-K derivatives, including menaquinol, but does not contain iron.
- The mechanism appears to involve the generation of a strong base by oxygenation of vitamin K.
- It catalyzes the post-translational carboxylation of glutamate residues of several proteins of the blood-clotting system.
- 9-12 glutamate residues are converted to 4-carboxyglutamate (Gla) in a specific domain of the target protein.
- The 4-pro-S hydrogen of the glutamate residue is removed and there is an inversion of stereochemistry at this position.
Class: Lyases (EC 4.-.-.-) > Carbon-carbon lyases (EC 4.1.-.-) > Carboxy-lyases (EC 4.1.1.-)
Rhea reactions: 4-carboxy-L-glutamyl-[protein] + 2,3-epoxyphylloquinone + H2O + H(+) = phylloquinol + L-glutamyl-[protein] + CO2 + O2 (RHEA:45140)

Swiss-Prot proteins (7 in 7 organisms):
- Bos taurus (Bovine): GGCX (Q07175)
- Delphinapterus leucas (Beluga whale): GGCX (Q9MYY3)
- Homo sapiens (Human): GGCX (P38435)
- Mus musculus (Mouse): Ggcx (Q9QYC7)
- Ovis aries (Sheep): GGCX (Q9GL59)
- Pongo abelii (Sumatran orangutan) (Pongo pygmaeus abelii): GGCX (Q5RF50)
- Rattus norvegicus (Rat): Ggcx (O88496)
